Reaction: 2 CO2 + protoporphyrinogen IX + 2 H2O = 2 H(+) + O2 + coproporphyrinogen III
Mass and charge balanced.
Compounds:
- CO2 (MNXM13; chebi:16526), CO2, charge 0, SMILES O=C=O
- protoporphyrinogen IX (MNXM351; chebi:57307), C34H38N4O4, charge -2, SMILES C=CC1=C2CC3=C(C)C(C=C)=C(CC4=C(C)C(CCC(=O)[O-])=C(CC5=C(CCC(=O)[O-])C(C)=C(CC(=C1C)N2)N5)N4)N3
- H2O (WATER; mnx:WATER), H2O, charge 0, SMILES [H]O[H]
- H(+) (MNXM1; mnx:PROTON), H, charge 1, SMILES [H+]
- O2 (MNXM735438; chebi:15379), O2, charge 0, SMILES O=O
- coproporphyrinogen III (MNXM735625; chebi:57309), C36H40N4O8, charge -4, SMILES CC1=C2CC3=C(C)C(CCC(=O)[O-])=C(CC4=C(CCC(=O)[O-])C(C)=C(CC5=C(CCC(=O)[O-])C(C)=C(CC(=C1CCC(=O)[O-])N2)N5)N4)N3

The same reaction in each source database:
- BiGG: 2 CO2 CO2 + 2 H2O H2O + Protoporphyrinogen IX = Coproporphyrinogen III + 2 H+ + O2 O2
- KEGG: Coproporphyrinogen III + Oxygen <=> Protoporphyrinogen IX + 2 CO2 + 2 H2O
- MetaCyc: coproporphyrinogen III + dioxygen + 2 H+ => protoporphyrinogen IX + 2 CO2 + 2 H2O
- Rhea: coproporphyrinogen III + O2 + 2 H(+) = protoporphyrinogen IX + 2 CO2 + 2 H2O
- ModelSEED: O2 + 2 H+ + CoproporphyrinogenIII = 2 H2O + 2 CO2 + ProtoporphyrinogenIX
- VMH: O2 + 2 h + Coproporphyrinogen III => 2 Water + 2 Carbon dioxide + Protoporphyrinogen IX

Names: Coproporphyrinogen oxidase (O2 required); coproporphyrinogen:oxygen oxidoreductase (decarboxylating); Coproporphyrinogen:oxygen oxidoreductase(decarboxylating); R03220; coproporphyrinogen III oxidase; coproporphyrinogen oxidase; coproporphyrinogen oxidase (O2 required); coproporphyrinogenase; coproporphyrinogenoxidase-O2required; RXN0-1461.d
EC numbers: 1.3.3.3 (coproporphyrinogen oxidase)
Source identifiers: BiGG CPPPGO, KEGG R03220, MetaCyc RXN0-1461, Rhea 18257, ModelSEED rxn02303, ModelSEED rxn25989, VMH CPPPGO
MetaNetX MNXR96880
